Functional roles, each with the reactions it catalyses.

Glutathione synthetase (EC 6.3.2.3)
  rxn00351: ATP + Glycine + gamma-Glutamylcysteine => ADP + Phosphate + GSH + H+
Riboflavin kinase (EC 2.7.1.26)
  rxn00122: ATP + FMN + H+ <=> PPi + FAD
  rxn00392: ATP + Riboflavin <=> ADP + FMN + H+
Glycerol-3-phosphate dehydrogenase [NAD(P)+] (EC 1.1.1.94)
  rxn00611: NAD + Glycerol-3-phosphate <=> NADH + H+ + Glycerone-phosphate
  rxn00612: NADP + Glycerol-3-phosphate <=> NADPH + H+ + Glycerone-phosphate
NAD-dependent glyceraldehyde-3-phosphate dehydrogenase (EC 1.2.1.12)
  rxn00781: NAD + Phosphate + Glyceraldehyde3-phosphate <=> NADH + H+ + 1,3-Bisphospho-D-glycerate
  rxn01331: H2O + NAD + D-Erythrose4-phosphate => NADH + 2 H+ + 4-Phosphoerythronate
Flavohemoprotein (Hemoglobin-like protein) (Flavohemoglobin) (Nitric oxide dioxygenase) (EC 1.14.12.17)
  rxn03990: NADH + 2 O2 + 2 NO => NAD + H+ + 2 Nitrate
  rxn03991: NADPH + 2 O2 + 2 NO => NADP + H+ + 2 Nitrate
tRNA (cytosine34-2'-O-)-methyltransferase (EC 2.1.1.-)
  rxn13784: (nothing) <=> RNA transcription

The SEED subsystem above is Glutaredoxins.
Class: Stress Response > Oxidative stress